DAB1 overexpression
KEGG variant 1600v1, Homo sapiens
Type: 
Gene: DAB1  DAB adaptor protein 1

[Variations]
* mutations; OmimVar: 603448

[Networks]
* Spinocerebellar ataxia (nt06462)

[Diseases]
* Spinocerebellar ataxia (SCA) (H00063)

[References]
* Corral-Juan M et al. Clinical, genetic and neuropathological characterization of spinocerebellar ataxia type 37. Brain 141:1981-1997 (2018) doi:10.1093/brain/awy137
* Seixas AI et al. A Pentanucleotide ATTTC Repeat Insertion in the Non-coding Region of DAB1, Mapping to SCA37, Causes Spinocerebellar Ataxia. Am J Hum Genet 101:87-103 (2017) doi:10.1016/j.ajhg.2017.06.007
